EC 2.8.2.34: glycochenodeoxycholate sulfotransferase

Other names: BAST; bile acid:3'-phosphoadenosine-5'-phosphosulfate sulfotransferase; bile acid:PAPS:sulfotransferase
Class: Transferases (EC 2.-.-.-) > Transferring sulfur-containing groups (EC 2.8.-.-) > Sulfotransferases (EC 2.8.2.-)
Reaction catalysed:
- glycochenodeoxycholate + 3'-phosphoadenylyl sulfate = glycochenodeoxycholate 7-sulfate + adenosine 3',5'-bisphosphate + H(+)
Rhea reactions: glycochenodeoxycholate + 3'-phosphoadenylyl sulfate = glycochenodeoxycholate 7-sulfate + adenosine 3',5'-bisphosphate + H(+) (RHEA:17689)
Comments:
- Specifically sulfates glycochenodeoxycholate at the 7alpha-position (see also EC 2.8.2.14).
- The monohydroxy bile acids glycolithocholate, chenodeoxycholate and ursodeoxycholate act as inhibitors.
Pathways recorded on its proteins:
- Lipid metabolism; bile acid degradation (1)

Swiss-Prot proteins (1 in 1 organisms):
- Mus musculus (Mouse): Sult2a8 (Q8BGL3)
